Equation: 2-hydroxy-6-(2-hydroxyphenyl)-6-oxo-cis,cis-hexa-2,4-dienoate + H2O = 2-oxopent-4-enoate + salicylate
Participants:
- 2-hydroxy-6-(2-hydroxyphenyl)-6-oxo-cis,cis-hexa-2,4-dienoate [2-hydroxy-6-(2-oxidophenyl)-6-oxo-cis,cis-hexa-2,4-dienoate(2−)]: CHEBI:79172; formula C12H8O5, charge -2; SMILES O=C([O-])/C(O)=C\C=C/C(=O)c1ccccc1[O-]
- H2O [water]: CHEBI:15377; formula H2O, charge 0; SMILES O
- 2-oxopent-4-enoate: CHEBI:11641; formula C5H5O3, charge -1; SMILES C=CCC(=O)C(=O)[O-]
- salicylate: CHEBI:30762; formula C7H5O3, charge -1; SMILES O=C([O-])c1ccccc1O
Reaction SMILES (left to right): O=C(/C=C\C=C(\O)C(=O)[O-])C1=CC=CC=C1[O-].[H]O[H]>>C=CCC(=O)C(=O)[O-].O=C([O-])C1=C(O)C=CC=C1
Status: approved, chemically balanced.

Enzyme classification: EC 3.7.1.8, 2,6-dioxo-6-phenylhexa-3-enoate hydrolase
Cross-references: MetaCyc R608-RXN; KEGG R05360
Comment: Reaction catalysed by 2-hydroxy-6-oxo-6-phenyl-2,4-hexadienoate hydrolase
Rhea entry RHEA:42468.
